MNXR148424: 5-Methylbarbiturate amidohydrolase

Reaction: urea (MNXM117) + methylmalonate (MNXM1572) = 5-methylbarbituric acid (MNXM1371503) + H2O (WATER)
Not balanced or not checked.
EC numbers: 3.5.2.1 (barbiturase)

The same reaction in each source database:
- ModelSEED rxn06512 (5-Methylbarbiturate amidohydrolase): H2O + 5-Methylbarbiturate = Urea + Methylmalonate
